MNXR115908: glycine:H-protein-lipoyllysine oxidoreductase (decarboxylating, acceptor-amino-methylating)

Reaction: CO2 (MNXM13) + N(6)-(S(8)-aminomethyldihydrolipoyl)-L-lysine residue (MNXM2628) = glycine (MNXM29) + a [glycine-cleavage complex H protein] N6-[(R)-lipoyl]-L-lysine (MNXM7712)
Mass and charge balanced.
Compounds:
- CO2 (MNXM13; chebi:16526), CO2, charge 0, SMILES O=C=O
- N(6)-(S(8)-aminomethyldihydrolipoyl)-L-lysine residue (MNXM2628; chebi:14949), C15H29N3O2S2*2, charge 0, SMILES [*]N[C@@H](CCCCNC(=O)CCCCC(S)CCSCN)C([*])=O
- glycine (MNXM29; chebi:57305), C2H5NO2, charge 0, SMILES [NH3+]CC(=O)[O-]
- a [glycine-cleavage complex H protein] N6-[(R)-lipoyl]-L-lysine (MNXM7712; metacycM:PROTEIN-LIPOYLLYSINE), C14H24N2O2S2*2, charge 0, SMILES [*]N[C@@H](CCCCNC(=O)CCCC[C@H]1CCSS1)C([*])=O
EC numbers: 1.4.4.2 (glycine dehydrogenase (aminomethyl-transferring))

The same reaction in each source database:
- MetaCyc GCVP-RXN: glycine + a [glycine-cleavage complex H protein] N6-[(R)-lipoyl]-L-lysine + H+ <=> a [glycine-cleavage complex H protein] N6-aminomethyldihydrolipoyl-L-lysine + CO2
- ModelSEED rxn19764 (glycine:H-protein-lipoyllysine oxidoreductase (decarboxylating, acceptor-amino-methylating); GCVP-RXN.c; P-protein; glycine decarboxylase; glycine dehydrogenase (decarboxylating); glycine-cleavage complex; glycine:lipoylprotein oxidoreductase (decarboxylating and acceptor-aminomethylating); protein P1): Glycine + H+ + PROTEIN-LIPOYLLYSINE = CO2 + AMINOMETHYLDIHYDROLIPOYL-GCVH
- ModelSEED rxn19765 (glycine:H-protein-lipoyllysine oxidoreductase (decarboxylating, acceptor-amino-methylating); GCVP-RXN.m; P-protein; glycine decarboxylase; glycine dehydrogenase (decarboxylating); glycine-cleavage complex; glycine:lipoylprotein oxidoreductase (decarboxylating and acceptor-aminomethylating); protein P1): Glycine + H+ + PROTEIN-LIPOYLLYSINE = CO2 + AMINOMETHYLDIHYDROLIPOYL-GCVH
